yjefn3 (ZFIN:ZDB-GENE-050208-755)
Organism: Danio rerio
Type: Gene Ontology causal activity model

Annotated activities:
- yjefn3 acts causally upstream of or within regulation of cholesterol efflux [PMID 23719382]
- yjefn3 acts causally upstream of or within membrane raft distribution [PMID 23719382]
- yjefn3 acts causally upstream of or within negative regulation of angiogenesis [PMID 23719382]
- yjefn3 acts causally upstream of or within sprouting angiogenesis [PMID 23719382]